Organism: Rhodobacter sphaeroides 2.4.1
Source: RegPrecise 3
Regulator type: Transcription factor
Regulation mode: repressor
Size: 8 genes in 1 operons
Method: comparative genomics reconstruction; positions are relative to the first gene's start codon

Regulated operons:
- socL-socO-socN-socM-socE-socK-socD-socQ. Site: GTATGAGATCGGTCTCTCAG at -72 (score 5.7). Genes: socL (RSP_3940): Fructosyl-amino acid phosphate deglycase (EC 3.5.-.-); socO (RSP_3941): Opine ABC transporter, substrate-binding protein; socN (RSP_3942): Opine ABC transporter, inner membrane protein; socM (RSP_3943): Opine ABC transporter, substrate-binding protein; socE (RSP_3944): Putative fructosyl-amino acid phosphate epimerase; socK (RSP_3945): Uncharacterized carbohydrate kinase in opine catabolism, PfkB; socD (RSP_3946): Fructosyl-amino acid oxidase (EC 1.5.3.-); socQ (RSP_3948): Opine ABC transporter, ATP-binding protein.

Regulon: SocR regulon
Biological process: Santhopine utilization
Regulator family: LacI
Regulator locus tag: RSP_3939
Regulog: SocR - Rhodobacterales
